Organism: Saccharomyces cerevisiae S288C
Source: YMDB

## Reactions of these enzymes among the pathway's metabolites
1. Adenosine triphosphate + D-Galactose => ADP + hydron + Galactose 1-phosphate; enzyme: Galactokinase (GAL1)
2. D-Glucose + Adenosine triphosphate => Glucose 6-phosphate + ADP; enzyme: Putative glucokinase-2 (EMI2)
3. Sucrose + water => D-Fructose + Alpha-D-Glucose; enzyme: Invertase 2 (SUC2)
4. Alpha-D-Glucose + Adenosine triphosphate => Glucose 6-phosphate + ADP; enzyme: Putative glucokinase-2 (EMI2)
5. Galactose 1-phosphate + Uridine diphosphate glucose => Glucose 1-phosphate + UDP-D-galactose; enzyme: Galactose-1-phosphate uridylyltransferase (GAL7)
6. UDP-D-galactose + Glucose 1-phosphate <=> Uridine diphosphate glucose + Galactose 1-phosphate; enzyme: Galactose-1-phosphate uridylyltransferase (GAL7)
7. Glucose 1-phosphate => Glucose 6-phosphate; enzyme: Phosphoglucomutase-2 (PGM2), Phosphoglucomutase-1 (PGM1)

## Proteins
Galactokinase (GAL1, YBR020W, P04385); Galactose-1-phosphate uridylyltransferase (GAL7, YBR018C, P08431); Phosphoglucomutase-2 (PGM2, YMR105C, P37012); Phosphoglucomutase-1 (PGM1, YKL127W, P33401); Hexokinase-2 (HXK2, YGL253W, P04807); Putative hexokinase YLR446W (NGK1, YLR446W, Q06204); Hexokinase-1 (HXK1, YFR053C, P04806); 6-phosphofructokinase subunit alpha (PFK1, YGR240C, P16861); 6-phosphofructokinase subunit beta (PFK2, YMR205C, P16862); Putative glucokinase-2 (EMI2, YDR516C, Q04409); Glucokinase-1 (GLK1, YCL040W, P17709); NADPH-dependent aldose reductase GRE3 (GRE3, YHR104W, P38715); Probable UTP--glucose-1-phosphate uridylyltransferase (YHL012W, P38709); UTP--glucose-1-phosphate uridylyltransferase (UGP1, YKL035W, P32861); Phosphoglucomutase YMR278W (PRM15, YMR278W, Q03262); Alpha-glucosidase MAL32 (MAL32, YBR299W, P38158); Alpha-glucosidase MAL12 (MAL12, YGR292W, P53341); Probable alpha-glucosidase YIL172C/YJL221C (IMA3, YIL172C, P40439); Alpha-glucosidase MAL62 (MAL62, P07265); Invertase 1 (SUC1, P10594); Invertase 3 (SUC3, P10595); Invertase 4 (SUC4, P10596); Invertase 5 (SUC5, P10597); Invertase 2 (SUC2, YIL162W, P00724); Invertase 7 (SUC7, P07635)

## Metabolites
Galactose 1-phosphate; D-Galactose; D-Glyceraldehyde 3-phosphate; Myoinositol; Uridine diphosphate glucose; Alpha-D-Glucose; Glycerol; D-Glucose; Glucose 1-phosphate; Dihydroxyacetone phosphate; UDP-D-glucose; D-glucitol; D-Fructose; UDP-D-galactose; Galactose; udp-galactose; D-Mannose; Melibiose; Sucrose; Glucose 6-phosphate; alpha-D-glucose 1-phosphate

Pathway: Galactose metabolism